MNXR120317: reaction in the MetaNetX namespace

Reaction: a holo-[SfmB glycyl-carrier protein] + 2 a holo-[SfmC tyrosyl-carrier-protein] + presaframycin + 2 NADP(+) + H2O = an acyl-L-alanyl-glycyl-[SfmB peptidyl-carrier-protein] + 2 3O,4-dimethyl,5-hydroxy L-tyrosyl-[SfmC L-tyrosyl-carrier-protein] + 2 NADPH
Not balanced or not checked.
EC numbers: 2.3.1

The same reaction in each source database:
- MetaCyc RXN-16715: an acyl-L-alanyl-glycyl-[SfmB peptidyl-carrier-protein] + 2 3O,4-dimethyl,5-hydroxy L-tyrosyl-[SfmC L-tyrosyl-carrier-protein] + 2 NADPH => a holo-[SfmB glycyl-carrier protein] + 2 a holo-[SfmC tyrosyl-carrier-protein] + presaframycin + H2O + 2 NADP+
